alloin
Mus musculus, Comparative Toxicogenomics Database, MeSH C006457

Interactions in context:
- alloin inhibits the reaction [Lipopolysaccharides results in increased expression of NOS2 protein] (PMID 30769049)
- alloin inhibits the reaction [Lipopolysaccharides results in increased expression of TNF protein] (PMID 30769049)
